NDUFB6 (NADH dehydrogenase (ubiquinone) 1 beta subcomplex, 6, 17kDa)
Signalling relations curated in SPIKE. Organism: Homo sapiens.

- Member of: HP subcomplex (complex)
- Upstream: MYC activates (+) NDUFB6 by transcription regulation. MYC putative target genes [Zeller 2006, PMID 17093053]
- Interacts with: TMBIM4 (Y2H) [PMID 17145710]